Organism: Homo sapiens

Regulation collected from pathway and interaction resources:
1. AR (Androgen receptor) regulates transcription of [this gene product] [HTRIdb; PMID 20610535]

Intercellular roles and location: intracellular, transmembrane, transmembrane predicted

Target: ST8SIA5
Identifier: O15466
Protein name: Alpha-2,8-sialyltransferase 8E